SCGB3A2: pathway-derived functional interactions
Reactome functional interaction network. Organism: Homo sapiens.

SCGB3A2 is functionally linked, without direction, to [same complex, shared input] MARCO.